Pathway figure: Klotho’s impact on diabetic nephropathy and its emerging connection to diabetic retinopathy
Paper: Klotho’s impact on diabetic nephropathy and its emerging connection to diabetic retinopathy. Anqi Tang, et al. Front Endocrinol (Lausanne). 2023;14:1180169. PMC10151763, F2
Text mining of the figure suggests these Homo sapiens genes: BMP2, KL, RUNX2, CTNNB1, WNT7B

Caption: The role of Klotho in vascular protection. (A) Klotho can activate PI3K/AKT/Nrf2/HO-1 to enhance endothelial antioxidant defense; It can also activate PI3K/Akt/eNOS pathway, and alleviate the inhibition of eNOS phosphorylation by inflammatory factors such as TNF-α, thereby promoting NO production and preventing endothelial cell dysfunction. Klotho is involved in the transmission of VEGF signaling and regulates Ca2+ influx, which helps to maintain endothelial integrity. (B) Klotho inhibits phosphate uptake by vascular smooth muscle cells (VSMCs), leading to improved vascular calcification. It also inhibits the PiT2/RUNX2 signaling pathway, which improves extracellular matrix calcification. Additionally, Klotho inhibits the Wnt7b/β-catenin signaling pathway, which prevents VSMC calcification. NO, nitric oxide; eNOS, endothelial nitric oxide synthase; PI3K, Phosphoinositide 3-kinase; AKT, protein kinase B; Nrf2, Nuclear factor erythroid 2-related factor 2; HO-1, heme oxygenase-1; TRPC-1, transient-receptor potential canonical Ca(2+) channel 1; VEGF, vascular endothelial growth factor; PiT, Pi transporter; RUNX2, runt-associated transcription factor 2.
